Reaction: O-(alpha-L-Idopyranosyluronic acid 2-sulfate)-(1->4)-2,5-anhydro-D-mannitol 6-sulfate (MNXM168715) + H2O (WATER) = O-(alpha-L-Idopyranosyluronic acid)-(1->4)-2,5-anhydro-D-mannitol 6-sulfate (MNXM168716) + sulfate (MNXM58)
Not balanced or not checked.
Compounds:
- O-(alpha-L-Idopyranosyluronic acid 2-sulfate)-(1->4)-2,5-anhydro-D-mannitol 6-sulfate (MNXM168715; sabiorkM:28866)
- H2O (WATER; mnx:WATER), H2O, charge 0, SMILES [H]O[H]
- O-(alpha-L-Idopyranosyluronic acid)-(1->4)-2,5-anhydro-D-mannitol 6-sulfate (MNXM168716; sabiorkM:28865)
- sulfate (MNXM58; chebi:16189), O4S, charge -2, SMILES O=S(=O)([O-])[O-]

The same reaction in each source database:
- SABIO-RK: H2O + O-(alpha-L-Idopyranosyluronic acid 2-sulfate)-(1->4)-2,5-anhydro-D-mannitol 6-sulfate = Sulfate + O-(alpha-L-Idopyranosyluronic acid)-(1->4)-2,5-anhydro-D-mannitol 6-sulfate

Names: iduronate-2-sulfatase
EC numbers: 3.1.6.13 (iduronate-2-sulfatase)
Source identifiers: SABIO-RK 13494
MetaNetX MNXR132080
